DOS2 (SGD:S000002475)
GO-CAM causal activity model. Organism: Saccharomyces cerevisiae S288C.

Annotated activities:
- DOS2 has no recorded molecular function [GO_REF:0000015]
- DOS2 has no recorded biological process [GO_REF:0000015]
Other statements:
- DOS2 (located in cytoplasm) [PMID 14562095]